HTS 466284
Cavia porcellus, Comparative Toxicogenomics Database, MeSH C506615

Interactions in context:
- HTS 466284 inhibits the reaction [Arsenic Trioxide results in increased expression of BAX protein] (PMID 23542815)
- HTS 466284 inhibits the reaction [Arsenic Trioxide results in decreased expression of BCL2 protein] (PMID 23542815)
- HTS 466284 inhibits the reaction [Arsenic Trioxide results in increased activity of CASP3 protein] (PMID 23542815)
- HTS 466284 inhibits the reaction [Arsenic Trioxide results in increased phosphorylation of and results in increased activity of MAPK1 protein] (PMID 23542815)
- HTS 466284 inhibits the reaction [Arsenic Trioxide results in increased phosphorylation of and results in increased activity of MAPK3 protein] (PMID 23542815)
